# DnaJ homolog subfamily A member 1 (gene DNAJA1, UniProt P63036, HMDBP12599); also called DnaJ-like protein 1, Heat shock protein J2, HSJ-2

Organism: Rattus norvegicus
Specific function: Functions as co-chaperone for HSPA1B and negatively regulates the translocation of BAX from the cytosol to mitochondria in response to cellular stress, thereby protecting cells against apoptosis. Promotes apoptosis in response to cellular stress mediated by exposure to anisomycin or UV. Stimulates ATP hydrolysis, but not the folding of unfolded proteins mediated by HSPA1A (in vitro) (By similarity). Co-chaperone for HSPA8/Hsc70. Plays a role in protein transport into mitochondria via its role as co-chaperone (PubMed:10816573).
Domains: DnaJ (PF00226), DnaJ_C (PF01556), DnaJ_CXXCXGXG (PF00684)

## Pathways
Protein processing in endoplasmic reticulum (map04141)

## Gene Ontology
Biological process: negative regulation of protein ubiquitination; toxin transport; regulation of protein transport; protein localization to mitochondrion; negative regulation of nitrosative stress-induced intrinsic apoptotic signaling pathway; negative regulation of establishment of protein localization to mitochondrion; DNA damage response, detection of DNA damage; androgen receptor signaling pathway; response to heat; negative regulation of JUN kinase activity; sperm motility; negative regulation of apoptotic process; protein folding; positive regulation of apoptotic process; spermatogenesis
Cellular component: endoplasmic reticulum; mitochondrion; nucleus; membrane; perinuclear region of cytoplasm; microtubule cytoskeleton; cytosol
Molecular function: chaperone binding; metal ion binding; ATP binding; ubiquitin protein ligase binding; Tat protein binding; G protein-coupled receptor binding; C3HC4-type RING finger domain binding; ATPase activator activity; low-density lipoprotein particle receptor binding; unfolded protein binding; Hsp70 protein binding

## References
PMID 15489334, PMID 22673903, PMID 10816573, PMID 9605323